Reaction: D-glucose [side 1] + H(+) [side 2] + N(pros)-phospho-L-histidine residue [side 2] = D-glucose 6-phosphate [side 2] + Protein-Histidines [side 2]
Mass and charge balanced. Transport between compartments.

The same reaction in each source database:
- ModelSEED: D-Glucose [outside] + PTSH-PHOSPHORYLATED [inside] = D-glucose-6-phosphate [inside] + Protein-Histidines [inside]

Names: transport of beta-D-glucose by PTS

Source identifiers: ModelSEED rxn42648
MetaNetX MNXR184729
